Pathway figure: Novel Function of Ethylene
Paper: A Novel Function of Ethylene. Aiko Amagai. Gene Regul Syst Bio. 2009;3:21-30. PMC2758284, Figure 5
Possible Homo sapiens genes, matched automatically to the figure's text: PRKCG, PRKCA, PRKCQ, PRKD3, PRKCZ, PRKCH, PRKCI, PRKCE, PRKCD, PRKCB

Caption: By several pharmacological experiments, it has been suggested that protein kinase A (PKA) is involved in the downstream of cAMP as an inhibitory signaling pathway together with calmodulin activated by Ca2+. Lydan and O’Day have shown evidence about the role of calmodulin as both a negative (gamete formation) and a positive (cell fusion) regulator of sexual events in Dictyostelium. It is most likely that ZYG1 may be phosphorylated by PKC activated by Ca2+ in the signaling pathway inducing zygote formation.: induction →: inhibition ⫞
